A KEGG ortholog group

Pathways:
* Fc gamma R-mediated phagocytosis (map04666)
* Motor proteins (map04814)
* Pathogenic Escherichia coli infection (map05130)

Functional classification:
* KEGG Orthology (KO) > Brite Hierarchies > Protein families: signaling and cellular processes > Cytoskeleton proteins
* Cytoskeleton proteins > Eukaryotic cytoskeleton proteins > Actin filaments / Microfilaments > Actin-binding proteins > Myosins

Name of this ortholog: myosin X
KEGG ortholog K12559
Symbol: MYO10

Genes in model organisms:
* Homo sapiens (human): MYO10
* Mus musculus (house mouse): Myo10
* Rattus norvegicus (rat): Myo10
* Danio rerio (zebrafish): myo10l3, myo10l1, myo10

References:
* Bohil AB et al. Myosin-X is a molecular motor that functions in filopodia formation. Proc Natl Acad Sci U S A 103:12411-6 (2006) doi:10.1073/pnas.0602443103
